Azithromycin Action Pathway
Source: PathBank, through Pathway Commons. Organism: Homo sapiens.
These relations were computed from reaction records, so a cited paper may support only one of the underlying steps.

Binary relations derived from the pathway's reactions:
ATP is used to produce adenosine 5'-monophosphate, diphosphate(4-).

Genes (0): 
Small molecules (3): ATP; adenosine 5'-monophosphate; diphosphate(4-)